Organism: Homo sapiens
Modification: dephosphorylation

Substrates and sites (the sources may list a subunit or partner of the modifying enzyme):
- CDK1: Thr14 [DEPOD, SIGNOR; PMID 1825803, 1828290, 1913817, 8617791, 10454565]; Tyr15 [DEPOD, SIGNOR; PMID 1825803, 1828290, 1913817, 8617791, 10454565]
- CDK2: Thr14 [DEPOD, SIGNOR; PMID 10454565, 1396589, 8617791, 12411508, 22263797]; Tyr15 [DEPOD, SIGNOR; PMID 10454565, 1396589, 8617791]
- CDK4: Tyr17 [SIGNOR; PMID 23429262, 27485204]
- CDK6: Tyr24 [SIGNOR; PMID 23429262]
- PKM: Ser37 [SIGNOR; PMID 27485204]
- RAF1: Tyr340 [HPRD; PMID 10373531]

Enzyme: CDC25A
Protein name: M-phase inducer phosphatase 1